Ankrd6 (MGI:MGI:2154278)
GO-CAM causal activity model. Organism: Mus musculus.

Annotated activities:
- Ankrd6 acts causally upstream of or within negative regulation of canonical Wnt signaling pathway [genetic interaction: PMID 19591803]
- Ankrd6 acts causally upstream of or within positive regulation of Wnt signaling pathway, planar cell polarity pathway [direct assay: PMID 19591803]
- Ankrd6 has protein binding [physical interaction: PMID 19591803]
Other statements:
- Ankrd6 (located in cytoplasm) [direct assay: PMID 19591803]
- Ankrd6 (located in nucleus) [direct assay: PMID 19591803]